Icenticaftor (USAN/INN)
KEGG drug D12454

## Properties
  Formula: C12H13F6N3O3
  Exact mass: 361.0861
  Mol weight: 361.24

## Efficacy
  CFTR modulator

## Targets
  CFTR (ABCC7)

## Pathways of the targets
  ABC transporters (hsa02010)
  Gastric acid secretion (hsa04971)
  Pancreatic secretion (hsa04972)
  Bile secretion (hsa04976)

## Classification
  Target-based classification of drugs > Transporters > ABC transporters > ABCC subfamily > CFTR (ABCC7)

## Comment
  Treatment of COPD and non-cystic bronchiectasis

## Cross-references
  CAS: 1334546-77-8
  PubChem: 497620867
